Ortholog: U2 spliceosomal RNA
KEGG ortholog K14277
Symbol: U2snRNA

[Pathways]
- Spliceosome (map03040)

[Diseases]
- Early infantile epileptic encephalopathy (H00606)

[Functional classification]
- KEGG Orthology (KO) > Brite Hierarchies > Protein families: genetic information processing > Spliceosome
- KEGG Orthology (KO) > Brite Hierarchies > RNA family > Non-coding RNAs
- Spliceosome > Splicing related RNAs
- Non-coding RNAs > Small nuclear RNA > Sm-class snRNA

[Genes in model organisms]
- Homo sapiens (human): RNU2-63P, 124900915, 124901219, 124904135, 124904136, 124904137, 124904138, 124904139, 124904140, 124904141, 124904142, 124904143, 124904144, 124904145, 124904146, 124904147, 124904651, 124905062, 124907963, 124907964, 124907965, RNU2-2, RNU2-1
- Mus musculus (house mouse): Gm25259, Gm25813, Gm24764, Gm23472, Gm24497, Gm25360, Gm25939, Gm57577, Gm23444, Gm23849, Gm24950, Gm23971, Gm26316, Gm22423, Gm22973, Gm26256, Gm23206, Gm22970, Gm23517, Gm23907, Gm57628, Gm25783, Gm25202, Gm26108, Gm24763, Gm26020, Gm57682, Gm23118, Gm22073, Gm24623, Gm57747, Gm26105, Rnu2-10
- Drosophila melanogaster (fruit fly): snRNA:U2:34ABa, snRNA:U2:34ABb, snRNA:U2:38ABb, snRNA:U2:38ABa, snRNA:U2:14B, snRNA:U2:34ABc, asRNA:CR45330
- Caenorhabditis elegans (nematode): C05G6.4, C47F8.9, F08G2.10, F08G2.11, F08G2.9, F15H9.5, F15H9.6, F56H6.14, F56H6.15, F56H6.16, R05D7.6, W04G5.11, W07G1.8, W07G1.9, Y47H9A.2, Y54G9A.8
- Arabidopsis thaliana (thale cress): U2.11, U2.14, U2.1, U2.10, U2.10b/12, U2.6, U2.2, U2.3, U2.9, U2.5, U2.7
- Rattus norvegicus (rat): U2l3, 120094026, 120094493, U2l7, 120094955, 120094956, 120095481, 120097267, 120097991, 120099032, 120100289, 120101118, 120102100, 120102750, 120102753
- Schizosaccharomyces pombe (fission yeast): snu2

[References]
- Yu AT et al. Pseudouridines in spliceosomal snRNAs. Protein Cell 2:712-25 (2011) doi:10.1007/s13238-011-1087-1
- Baraniskin A et al. Circulating U2 small nuclear RNA fragments as a novel diagnostic biomarker for primary central nervous system lymphoma. Neuro Oncol 18:361-7 (2016) doi:10.1093/neuonc/nov144
